RFC5: pathway-derived functional interactions
Reactome functional interaction network. Organism: Homo sapiens.

- RFC5 acts on [activation, same complex, shared input] NBN.
- RFC5 acts on [activation] FAAP100, FANCA, FANCB, FANCC, FANCD2, FANCE, FANCF, FANCG, FANCI, FANCL, HES1, MCM2, MDM2, UBE2T.
- RFC5 acts on [catalysis, same complex, shared input] HUS1, ISG15, PCNA, RAD1, RAD9A, RAD9B.
- RFC5 acts on [catalysis, shared input] UBA7.
- RFC5 acts on [catalysis] TP53.
- RFC5 acts on and is acted on by [activation, catalysis, same complex, shared input] RPS27A, UBA52, UBB, UBC.
- RFC5 is acted on by [activation] MCM7, PCLAF, YWHAZ.
- RFC5 is acted on by [catalysis, same complex, shared input] ERCC1, ERCC4, LIG1.
- RFC5 is acted on by [catalysis] LIG3, XRCC1.
- RFC5 is acted on by [expression control, same complex, shared input] BRCA1.
- RFC5 is functionally linked, without direction, to [same complex, shared input] ACD, APEX1, AQR, ATM, ATR, ATRIP, BARD1, BLM, BRIP1, CCNH, CDC6, CDK7, CEP164, CHD1L, CHEK1, CHTF18, CHTF8, CLSPN, CUL4A, CUL4B, DDB1, DDB2, DNA2, DSCC1, DTL, ERCC2, ERCC3, ERCC5, ERCC6, ERCC8, EXO1, FEN1, GTF2H1, GTF2H2, GTF2H3, GTF2H4, GTF2H5, ISY1, KAT5, MAD2L2, MNAT1, MRE11, NPLOC4, PARP1, POLA1, POLA2, POLD1, POLD2, POLD3, POLD4, POLH, POLI, POLK, POLR2A, POLR2B, POLR2C, POLR2D, POLR2E, POLR2F, POLR2G, POLR2H, POLR2I, POLR2J, POLR2K, POLR2L, POT1, PPIE, PRIM1, PRIM2, PRPF19, RAD18, RAD50, RAD51, RAD52, RBBP8, RBX1, REV1, REV3L, RFC2, RFC3, RFC4, RHNO1, RMI1, RMI2, RPA1, RPA2, RPA3, SMARCAL1, SPRTN, TCEA1, TERF1, TERF2, TERF2IP, TIMELESS, TINF2, TIPIN, TOP3A, TOPBP1, TRIM25, UBE2B, UBE2L6, UFD1, USP1, USP10, USP43, USP7, UVSSA, VCP, WDR48, WRN, XAB2, XPA, ZNF830.
- RFC5 is functionally linked, without direction, to [same complex] RAD17, RFC1.
- RFC5 is functionally linked, without direction, to [shared input] BRCA2, CTC1, POLB, SEM1, STN1, TEN1.
- RFC5 is inhibited by (-) [inhibition] RCHY1.